Glycine biosynthesis in Salmonella typhimurium (strain LT2 / SGSC1412 / ATCC 700720)

Class: Amino-acid biosynthesis

Sub-pathway: glycine from L-serine
Step 1 of 1: Serine hydroxymethyltransferase, gene glyA (STM2555), UniProt P0A2E1, EC 2.1.2.1
  (6R)-5,10-methylene-5,6,7,8-tetrahydrofolate + glycine + H2O = (6S)-5,6,7,8-tetrahydrofolate + L-serine [RHEA:15481]
  Cofactors: pyridoxal 5'-phosphate
  Location: Cytoplasm
  Function: Catalyzes the reversible interconversion of serine and glycine with tetrahydrofolate (THF) serving as the one-carbon carrier. This reaction serves as the major source of one-carbon groups required for the biosynthesis of purines, thymidylate, methionine, and other important biomolecules. Also exhibits THF-independent aldolase activity toward beta-hydroxyamino acids, producing glycine and aldehydes, via a retro-aldol mechanism.
  Evidence for the pathway: by sequence model
